Compound: Acacetin
KEGG compound C01470
Also called: 5,7-Dihydroxy-4'-methoxyflavone; 4'-Methoxy-5,7-dihydroxyflavone

Properties
* Formula: C16H12O5
* Exact mass: 284.0685
* Mol weight: 284.26

Reactions
* S-Adenosyl-L-methionine + Apigenin <=> S-Adenosyl-L-homocysteine + Acacetin (R03571, EC 2.1.1.75)

Pathways
* Flavone and flavonol biosynthesis (map00944)

Classification
* Lipids > PK  Polyketides > PK12 Flavonoids > PK1211 Flavones and Flavonols
* Phytochemical compounds > Flavonoids > Flavonoids > Flavones

Cross-references
* CAS: 480-44-4
* PubChem: 4645
* LIPIDMAPS: LMPK12110468
* KNApSAcK: C00003820
* NIKKAJI: J6.166B
